Pathway figure: Notch-Mediated Suppression of TSC2 Expression Regulates Cell Differentiation in the Drosophila Intestinal Stem Cell Lineage
Paper: Notch-Mediated Suppression of TSC2 Expression Regulates Cell Differentiation in the Drosophila Intestinal Stem Cell Lineage. Subir Kapuria, et al. PLoS Genet. 2012 Nov;8(11):e1003045. PMC3493453, F7
Automatic matches of the figure's words to Drosophila melanogaster gene names (unchecked): Low, Rheb, tor, mTor, S6k, InR, Su(H), Akt, eb, ee, ec

Caption: Our results identify transcriptional repression of TSC2 as a required step in the induction of EC differentiation by the Notch signaling pathway. This regulation integrates with Insulin-mediated repression of TSC2 function to promote EC growth and endoreplication. Under conditions of low Notch activation, TSC2 expression in EBs remains high and prevents growth of cells differentiating into EE cells. Similarly, in ISCs, high TSC2 expression serves as a ‘buffer’ from nutritional changes that increase IIS activity or can otherwise activate the TOR pathway, thus promoting ISC maintenance.
